Ortholog: adenylate cyclase 6
KEGG ortholog K08046
Symbol: ADCY6
EC: 4.6.1.1

## Reactions catalysed
- ATP <=> 3',5'-Cyclic AMP + Diphosphate (R00089)
- GTP <=> 3',5'-Cyclic GMP + Diphosphate (R00434)

## Pathways
- Purine metabolism (map00230)
- Metabolic pathways (map01100)
- Endocrine resistance (map01522)
- Rap1 signaling pathway (map04015)
- cGMP-PKG signaling pathway (map04022)
- cAMP signaling pathway (map04024)
- Chemokine signaling pathway (map04062)
- Phospholipase D signaling pathway (map04072)
- Hormone signaling (map04081)
- Neuroactive ligand signaling (map04082)
- Oocyte meiosis (map04114)
- Longevity regulating pathway (map04211)
- Longevity regulating pathway - multiple species (map04213)
- Adrenergic signaling in cardiomyocytes (map04261)
- Vascular smooth muscle contraction (map04270)
- Apelin signaling pathway (map04371)
- Gap junction (map04540)
- Platelet activation (map04611)
- Circadian entrainment (map04713)
- Thermogenesis (map04714)
- Retrograde endocannabinoid signaling (map04723)
- Glutamatergic synapse (map04724)
- Cholinergic synapse (map04725)
- GABAergic synapse (map04727)
- Taste transduction (map04742)
- Inflammatory mediator regulation of TRP channels (map04750)
- map04900 (map04900)
- Insulin secretion (map04911)
- GnRH signaling pathway (map04912)
- Ovarian steroidogenesis (map04913)
- Progesterone-mediated oocyte maturation (map04914)
- Estrogen signaling pathway (map04915)
- Melanogenesis (map04916)
- Thyroid hormone synthesis (map04918)
- Oxytocin signaling pathway (map04921)
- Regulation of lipolysis in adipocytes (map04923)
- Renin secretion (map04924)
- Aldosterone synthesis and secretion (map04925)
- Relaxin signaling pathway (map04926)
- Cortisol synthesis and secretion (map04927)
- Parathyroid hormone synthesis, secretion and action (map04928)
- Cushing syndrome (map04934)
- Growth hormone synthesis, secretion and action (map04935)
- Endocrine and other factor-regulated calcium reabsorption (map04961)
- Vasopressin-regulated water reabsorption (map04962)
- Salivary secretion (map04970)
- Gastric acid secretion (map04971)
- Pancreatic secretion (map04972)
- Bile secretion (map04976)
- Morphine addiction (map05032)
- Human cytomegalovirus infection (map05163)
- Human T-cell leukemia virus 1 infection (map05166)
- Pathways in cancer (map05200)
- Chemical carcinogenesis - receptor activation (map05207)
- Dilated cardiomyopathy (map05414)

## Diseases
- Lethal congenital contractural syndrome (H00865)

## Functional classification
- Enzymes > 4. Lyases > 4.6  Phosphorus-oxygen lyases > 4.6.1  Phosphorus-oxygen lyases (only sub-subclass identified to date) > 4.6.1.1  adenylate cyclase

## Genes in model organisms
- Homo sapiens (human): ADCY6
- Mus musculus (house mouse): Adcy6
- Rattus norvegicus (rat): Adcy6
- Danio rerio (zebrafish): adcy6b, adcy6a

## Cross-references
- GO: 0004016

## References
- Wicker R et al. Cloning and expression of human adenylyl cyclase type VI in normal thyroid tissues. Biochim Biophys Acta 1493:279-83 (2000) doi:10.1016/S0167-4781(00)00187-1
- Ding Q et al. Raf kinase activation of adenylyl cyclases: isoform-selective regulation. Mol Pharmacol 66:921-8 (2004) doi:10.1124/mol.66.4.921
